Pathway figure: Trauma-Hemorrhagic Shock Mesenteric Lymph Induces Endothelial Apoptosis That Involves Both Caspase-Dependent and Caspase-Independent Mechanisms
Paper: Trauma-Hemorrhagic Shock Mesenteric Lymph Induces Endothelial Apoptosis That Involves Both Caspase-Dependent and Caspase-Independent Mechanisms. Marson T. Davidson, et al. Ann Surg. 2004 Jul;240(1):123-131. PMC1356384
Possible Homo sapiens genes, matched automatically to the figure's text: CASP9, HTRA2, CASP8, CASP10, CASP7, CASP6, CASP12, CASP4, CASP14, AIFM1, CASP3, CASP1, CASP5, BID, CASP2

Caption: FIGURE 8. Schematic diagram illustrating the major pro-apoptotic components of the caspase-dependent and caspase-independent apoptotic pathways as well as the sites where they are inhibited by Z-VAD-fmk. Caspase-dependent apoptosis occurs either through the death receptor or the mitochondrial-mediated pathway. In the death receptor pathway, the initiator caspase, caspase-8 is activated while, in the mitochondrial pathway, the initiator caspase, caspase-9 is activated. Both caspase-8 and caspase-9 ultimately turn on the effector caspase arm of the pathway as reflected in activated caspase-3. In caspase-independent apoptosis, mitochondrial membrane permeabilization triggers the release of death-promoting factors such as AIF or the serine protease Omni/htra2, which cause caspase-independent death signaling downstream from the mitochondria. As illustrated, z-VAD-fmk, the pan-caspase inhibitor, blocks both caspase-dependent apoptotic pathways at multiple sites. However, it has no effect on the caspase-independent apoptotic pathway. The results of the current study indicate that T/HS lymph-induced HUVEC apoptosis is occurring through all 3 apoptotic pathways and thus involves caspase-dependent and caspase-independent processes.
